Organism: Escherichia coli K-12 MG1655
General function: cell division
Specific function: May be involved in cell division. May play a role in bacterial septation or regulation of cell wall degradation during cell division. Negatively controls the production of extracellular DNA (eDNA).

Gene Ontology
Function: cell cycle; cell division; plasma membrane

Protein: Lipoprotein NlpI (nlpI, b3163, UniProt P0AFB1)